SynGO synapse annotation of Dmxl2
GO-CAM causal activity model. Organism: Mus musculus.
Rationale: Data from immunochemistry and immune electron microscopy support presynaptic (immunofluorescence) and dense core vesicle localization in hypothalamic neurons (immuno-electronmicroscopy).. Experimental description: Materials and Methods. For the analysis of Rbcn-3α expression in the rodent pituitary and brain, tissues were prepared from C57BL6 mice..............

Annotated activities:
1. activity of Dmxl2 [electron microscopy, immunodetection assay: PMID 25248098]
   occurs in: neuronal dense core vesicle (part of hypothalamus) [PMID 25248098]
2. activity of Dmxl2 [electron microscopy, immunodetection assay: PMID 25248098]
   occurs in: neuronal dense core vesicle (part of brain) [PMID 25248098]

Gene products: Dmxl2